MNXR200793: reaction in the MetaNetX namespace

Reaction: 2 H(+) + 2 NADPH + 4-{[(2S,5S)-5-[(4-hydroxyphenyl)methyl]-2,5-dihydropyrazin-2-yl]methyl}phenol = 2 NADP(+) + (S,S)-2,5-di-(p-hydroxybenzyl)piperazine
Mass and charge balanced.
Compounds:
- H(+) (MNXM1; mnx:PROTON), H, charge 1, SMILES [H+]
- NADPH (MNXM738702; chebi:57783), C21H26N7O17P3, charge -4, SMILES NC(=O)C1=CN([C@@H]2O[C@H](COP(=O)([O-])OP(=O)([O-])OC[C@H]3O[C@@H](N4C=NC5=C4N=CN=C5N)[C@H](OP(=O)([O-])[O-])[C@@H]3O)[C@@H](O)[C@H]2O)C=CC1
- 4-{[(2S,5S)-5-[(4-hydroxyphenyl)methyl]-2,5-dihydropyrazin-2-yl]methyl}phenol (MNXM748145; chebi:145881), C18H19N2O2, charge 1, SMILES OC1=CC=C(C[C@H]2C=[NH+][C@@H](CC3=CC=C(O)C=C3)C=N2)C=C1
- NADP(+) (MNXM5; chebi:58349), C21H25N7O17P3, charge -3, SMILES NC(=O)C1=CC=C[N+]([C@@H]2O[C@H](COP(=O)([O-])OP(=O)([O-])OC[C@H]3O[C@@H](N4C=NC5=C4N=CN=C5N)[C@H](OP(=O)([O-])[O-])[C@@H]3O)[C@@H](O)[C@H]2O)=C1
- (S,S)-2,5-di-(p-hydroxybenzyl)piperazine (MNXM748146; chebi:145882), C18H23N2O2, charge 1, SMILES OC1=CC=C(C[C@H]2C[NH2+][C@@H](CC3=CC=C(O)C=C3)CN2)C=C1

The same reaction in each source database:
- Rhea 62928: 4-{[(2S,5S)-5-[(4-hydroxyphenyl)methyl]-2,5-dihydropyrazin-2-yl]methyl}phenol + 2 NADPH + 2 H(+) = (S,S)-2,5-di-(p-hydroxybenzyl)piperazine + 2 NADP(+)
